Organism: Homo sapiens
Source: CollecTRI2
Regulator class: DNA-binding transcription factor
Content: signed links from curated resources and from text mining of abstracts (ExTRI2); counts in brackets are statements of an increase or a decrease

Activated targets (35):
- BMP15 (bone morphogenetic protein 15): ExTRI2; PMID 25246117
- CCND2 (cyclin D2): ExTRI2; PMID 33727831
- CDH1 (cadherin 1): ExTRI2 (2 up, 0 down); PMID 29480949
- CGA (glycoprotein hormones, alpha polypeptide): ExTRI2 (3 up, 0 down); PMID 9514159, 12063185
- CHRDL1 (chordin like 1): ExTRI2; PMID 24844359
- DKK1 (dickkopf Wnt signaling pathway inhibitor 1): ExTRI2; PMID 30837642
- EGR1 (early growth response 1): ExTRI2; PMID 10082522
- FSHB (follicle stimulating hormone subunit beta): ExTRI2, TRRUST, TFactS, GEREDB, DoRothEA_A (7 up, 1 down); PMID 18339718, 12145338, 10859489
- GDF15 (growth differentiation factor 15): NTNU Curated; PMID 17762884
- GGH (gamma-glutamyl hydrolase): ExTRI2; PMID 10859489
- GNRHR (gonadotropin releasing hormone receptor): ExTRI2 (2 up, 0 down); PMID 15226417, 10859489
- GSK3B (glycogen synthase kinase 3 beta): ExTRI2; PMID 30837642
- HOXC10 (homeobox C10): ExTRI2; PMID 23201014, 16989801
- HOXC11 (homeobox C11): ExTRI2; PMID 24376195, 23201014, 34782442
- IL6 (interleukin 6): ExTRI2; PMID 17035350
- INS (insulin): ExTRI2; PMID 18824546
- LHB (luteinizing hormone subunit beta): ExTRI2, TRRUST, SIGNOR, NTNU Curated (13 up, 0 down); PMID 19106114, 16087728, 12700240, 22865884, 11518799, 16055746, 10082522, 11399488 and 2 more
- LHX3 (LIM homeobox 3): ExTRI2 (4 up, 0 down); PMID 9514159, 22194342, 15761027
- MTNR1A (melatonin receptor 1A): ExTRI2 (2 up, 0 down); PMID 29480949
- NEK2 (NIMA related kinase 2): ExTRI2; PMID 32190004
- PDLIM5 (PDZ and LIM domain 5): ExTRI2; PMID 9514159
- PGR (progesterone receptor): ExTRI2; PMID 21868451
- POMC (proopiomelanocortin): ExTRI2, GOA, NTNU Curated (14 up, 0 down); PMID 8675014, 11290323, 12970370, 15525497, 9514159, 21193556, 10848608, 10859489 and 4 more
- PRL (prolactin): ExTRI2, TRRUST, DoRothEA_A (4 up, 0 down); PMID 16879162, 12223489, 9514159, 10859489
- PRLR (prolactin receptor): ExTRI2; PMID 12130547
- PTPRN (protein tyrosine phosphatase receptor type N): ExTRI2; PMID 18824546
- RASA1 (RAS p21 protein activator 1): ExTRI2 (3 up, 0 down); PMID 26840794
- SIRT1 (sirtuin 1): ExTRI2 (4 up, 0 down); PMID 31783149, 31527569
- SIX6 (SIX homeobox 6): ExTRI2; PMID 25915183
- SOST (sclerostin): ExTRI2; PMID 30837642
- SOX9 (SRY-box transcription factor 9): ExTRI2 (4 up, 0 down); PMID 29273440, 32759168, 34526609
- TBX1 (T-box transcription factor 1): ExTRI2; PMID 18082678, 38187542
- TBX4 (T-box transcription factor 4): ExTRI2, TRRUST, GEREDB (5 up, 0 down); PMID 20598276, 16989801, 23201014, 22071103, 29273440, 10101115
- TP53 (tumor protein p53): ExTRI2 (3 up, 0 down); PMID 17762884, 23125914
- TSHB (thyroid stimulating hormone subunit beta): ExTRI2; PMID 10859489

Repressed targets (23):
- ACTA2 (actin alpha 2, smooth muscle): ExTRI2; PMID 29480949
- ESR1 (estrogen receptor 1): ExTRI2; PMID 21868451
- ESR2 (estrogen receptor 2): ExTRI2; PMID 21868451
- GNRH1 (gonadotropin releasing hormone 1): ExTRI2, TRRUST, SIGNOR (1 up, 4 down); PMID 19106114
- HES1 (hes family bHLH transcription factor 1): ExTRI2, TRRUST; PMID 21425961
- IFNA1 (interferon alpha 1): ExTRI2, TRRUST (0 up, 3 down); PMID 12242290, 12453636, 12620797
- IFNA4 (interferon alpha 4): ExTRI2 (0 up, 2 down); PMID 12242290
- IFNA5 (interferon alpha 5): ExTRI2, CytReg (0 up, 3 down); PMID 12242290
- IRF2 (interferon regulatory factor 2): TRRUST; PMID 12242290
- IRF3 (interferon regulatory factor 3): ExTRI2 (0 up, 2 down); PMID 12242290, 14984021
- IRF7 (interferon regulatory factor 7): ExTRI2, TRRUST (0 up, 3 down); PMID 12242290, 14984021
- JUN (Jun proto-oncogene, AP-1 transcription factor subunit): TRRUST; PMID 21425961
- KLF4 (KLF transcription factor 4): ExTRI2; PMID 30713093
- LINC00662 (long independently transcribed non-coding RNA 662): ExTRI2 (0 up, 2 down); PMID 36334221
- MIR34A (microRNA 34a): ExTRI2; PMID 34103964
- NKX3-1 (NK3 homeobox 1): ExTRI2, TRRUST; PMID 21425961
- PER2 (period circadian regulator 2): ExTRI2; PMID 29480949
- RASAL1 (RAS protein activator like 1): ExTRI2; PMID 15960973
- RUNX1 (RUNX family transcription factor 1): ExTRI2, TRRUST; PMID 21425961, 38187542
- RUNX2 (RUNX family transcription factor 2): ExTRI2, TRRUST; PMID 21425961
- STAT3 (signal transducer and activator of transcription 3): ExTRI2; PMID 36334221
- TERT (telomerase reverse transcriptase): ExTRI2, TRRUST (1 up, 5 down); PMID 21300782, 35267575, 23666240
- TRIB2 (tribbles pseudokinase 2): ExTRI2, TRRUST; PMID 21425961

Targets with no sign in the literature, given a positive sign by the database's default rules (24):
- AMH (anti-Mullerian hormone): ExTRI2; PMID 10369682
- BARX1 (BARX homeobox 1): ExTRI2; PMID 18082678
- CGB3 (chorionic gonadotropin subunit beta 3): ExTRI2; PMID 17872365
- DLX2 (distal-less homeobox 2): ExTRI2; PMID 38187542
- DUX4 (double homeobox 4): TRRUST; PMID 23206257
- GRHL3 (grainyhead like transcription factor 3): ExTRI2; PMID 38187542
- ID3 (inhibitor of DNA binding 3): ExTRI2; PMID 38187542
- KDM3B (lysine demethylase 3B): ExTRI2; PMID 25558831
- KDM4A (lysine demethylase 4A): ExTRI2; PMID 25558831
- KDM4B (lysine demethylase 4B): ExTRI2; PMID 25558831
- KDM4C (lysine demethylase 4C): ExTRI2; PMID 25558831
- NFIX (nuclear factor I X): ExTRI2; PMID 38187542
- NKX2-3 (NK2 homeobox 3): ExTRI2; PMID 38187542
- NR5A1 (nuclear receptor subfamily 5 group A member 1): ExTRI2; PMID 10369682
- PCSK1N (proprotein convertase subtilisin/kexin type 1 inhibitor): ExTRI2; PMID 30711920
- PDCD5 (programmed cell death 5): ExTRI2; PMID 29734189
- PITX2 (paired like homeodomain 2): ExTRI2; PMID 18082678, 38187542
- SHROOM3 (shroom family member 3): GEREDB; PMID 20332151
- SIX1 (SIX homeobox 1): ExTRI2; PMID 29273440
- SOX2 (SRY-box transcription factor 2): ExTRI2; PMID 38187542
- TBX19 (T-box transcription factor 19): ExTRI2; PMID 21193556
- TBX2 (T-box transcription factor 2): ExTRI2; PMID 23201014
- TP63 (tumor protein p63): ExTRI2; PMID 38187542
- ZNF536 (zinc finger protein 536): ExTRI2; PMID 38187542

Regulator: PITX1 (paired like homeodomain 1)
